KBTBD2: innate immunity interactions
Curated in InnateDB. Organism: Homo sapiens.

- CUL3 interacts with KBTBD2 (physical association). affinity chromatography technology, PMID 21145461; anti tag coimmunoprecipitation, epithelial cell, embryonic kidney cell line, PMID 21145461